A biochemical reaction

[Equation]
Ferruginol + [Reduced NADPH---hemoprotein reductase] + Oxygen <=> Salviol + [Oxidized NADPH---hemoprotein reductase] + H2O

[Compounds]
* H2O (C00001, H2O)
* Oxygen (C00007, O2)
* [Reduced NADPH---hemoprotein reductase] (C03024)
* [Oxidized NADPH---hemoprotein reductase] (C03161)
* Ferruginol (C09092, C20H30O)
* Salviol (C21819, C20H30O2)

[Substrate-product pairs]
* Ferruginol / Salviol (RC00478)

[Pathways]
* Diterpenoid biosynthesis (map00904)
* Biosynthesis of secondary metabolites (map01110)

Name of this reaction: ferruginol,[reduced NADPH---hemoprotein reductase]:oxygen oxidoreductase (salviol forming)
KEGG reaction R11974

[Enzymes]
* salviol synthase (EC 1.14.14.62)

[Orthologs]
* salviol synthase (CYP71BE52, K22634)

[Cross-references]
* RHEA: 55439
